dZTP biosynthesis

Organisms with evidence: not recorded in this copy
Source: MetaCyc
The source copy stores no step order; order and directions below are inferred from shared metabolites.

Identifier: PWY-8289
Pathway class: Purine Deoxyribonucleotide De Novo Biosynthesis
Expected taxonomic range: Viruses

Steps:
1. dGTP + H2O => H+ + dGMP + diphosphate (EC 3.6.1.9, 3.6.1.M7; RXN0-385)
   enzyme: dGTP diphosphatase, gene not recorded
2. L-aspartate + dGMP + ATP => 2-amino-2'-deoxy-N6-[(2S)-succino]adenylate + phosphate + ADP + 2 H+ (EC 6.3.4.25; RXN-22496)
   enzyme: 2-amino-2'-deoxyadenylo-succinate synthase, gene not recorded
3. 2-amino-2'-deoxy-N6-[(2S)-succino]adenylate => dZMP + fumarate (EC 4.3.2.2; RXN-22497)
   no enzyme is linked to this step in the database
4. ATP + dZMP => ADP + dZDP (EC 2.7.4.8; RXN-22498)
   no enzyme is linked to this step in the database
5. ATP + dZDP => ADP + dZTP (EC 2.7.4.6; RXN-22499)
   no enzyme is linked to this step in the database
